# Congenital Erythropoietic Porphyria (CEP) or Gunther Disease (SMP0000345, PW000176)

Organism: Homo sapiens
Category: Metabolite Pathway / Disease

## Description
Congenital Erythropoietic Porphyria (CEP), also known as Gunther Disease, uroporphyrinogen III synthase defiency or UROS deficiency, is a rare autosomal recessive rare inborn error of metabolism (IEM). It is a disorder of the porphyrin metabolism pathway caused by a mutation in the UROS gene which encodes for uroporphyrinogen-III synthase. This enzyme catalyzes the dehydrogenation of hydroxymethylbilane into water and uroporphyrinogen III, which will undergo several more reactions to eventually form heme. This disorder is characterized by a large accumulation of porphyrins in the feces, urine and plasma, as well as in bones and teeth, potentially giving them a darkened or red appearance. Symptoms of this disorder include sensitivity to light, leading to potential skin damage as children, which can then lead to severe deformities. Red urine and teeth can also be seen in infancy. Treatment of CEP includes limiting or eliminating exposure to the sun, blood transfusions, and potentially bone marrow transplants or stem cell treatment. It is estimated that CEP affects less than 1 in 1,000,000 individuals.

## Proteins
5-aminolevulinate synthase, nonspecific, mitochondrial (ALAS1, P13196); Uroporphyrinogen-III synthase (UROS, P10746); UDP-glucuronosyltransferase 2B11 (UGT2B11, O75310); Porphobilinogen deaminase (HMBS, P08397); Uroporphyrinogen decarboxylase (UROD, P06132); Coproporphyrinogen-III oxidase, mitochondrial (CPOX, P36551); Feline leukemia virus subgroup C receptor-related protein 2 (FLVCR2, Q9UPI3); Biliverdin reductase A (BLVRA, P53004); Beta-glucuronidase (GUSB, P08236); Ferritin, mitochondrial (FTMT, Q8N4E7); Protoheme IX farnesyltransferase, mitochondrial (COX10, Q12887); Ferrochelatase, mitochondrial (FECH, P22830); Delta-aminolevulinic acid dehydratase (ALAD, P13716); Cytochrome c oxidase assembly protein COX15 homolog (COX15, Q7KZN9); Protoporphyrinogen oxidase (PPOX, P50336); Heme oxygenase 1 (HMOX1, P09601)

## Metabolites
5-Aminolevulinic acid; A; AH2; Alcohol; Ammonia; Bilirubin; Bilirubin diglucuronide; Biliverdin; Carbon dioxide; Carbon monoxide; Coproporphyrin I; Coproporphyrin III; Coproporphyrinogen I; Coproporphyrinogen III; Farnesyl pyrophosphate; Fe2+; Fe3+; Glycine; Heme; Heme A; Heme O; Hydrogen; Hydrogen peroxide; Hydroxymethylbilane; NAD; NADH; Oxygen; Porphobilinogen; Protoporphyrin IX; Protoporphyrinogen IX; Succinyl-CoA; Uridine 5'-diphosphate; Uridine diphosphate glucuronic acid; Urobilinogen; Uroporphyrin I; Uroporphyrin III; Uroporphyrinogen I; Uroporphyrinogen III; Water

## Reactions
1. Glycine + Succinyl-CoA => 5-Aminolevulinic acid + Carbon dioxide; catalysed by 5-aminolevulinate synthase, nonspecific, mitochondrial (ALAS1); EC 2.3.1.37; in Cytosol
2. 5-Aminolevulinic acid => Porphobilinogen + 2 Water; catalysed by Delta-aminolevulinic acid dehydratase (ALAD); EC 4.2.1.24; in Cytosol
3. 4 Porphobilinogen + Water => 4 Ammonia + Hydroxymethylbilane; catalysed by Porphobilinogen deaminase (HMBS); EC 2.5.1.61; in Cytosol
4. Hydroxymethylbilane => Uroporphyrinogen III + Water; catalysed by Uroporphyrinogen-III synthase (UROS); EC 4.2.1.75; in Cytosol
5. Uroporphyrinogen III => Uroporphyrin III; in Cytosol
6. Uroporphyrinogen III => 4 Carbon dioxide + Coproporphyrinogen III; catalysed by Uroporphyrinogen decarboxylase (UROD); EC 4.1.1.37; in Cytosol
7. Transport: Coproporphyrinogen III [Cytosol] => Coproporphyrinogen III [Mitochondrion]
8. Coproporphyrinogen III => Coproporphyrin III; in Cytosol
9. Hydroxymethylbilane => Uroporphyrinogen I; in Cytosol
10. Uroporphyrinogen I => 4 Carbon dioxide + Coproporphyrinogen I; catalysed by Uroporphyrinogen decarboxylase (UROD); EC 4.1.1.37; in Cytosol
11. Coproporphyrinogen I => Coproporphyrin I; in Cytosol
12. Uroporphyrinogen I => Uroporphyrin I; in Cytosol
13. 2 Water + 4 Fe3+ => 4 Fe2+ + 4 Hydrogen + Oxygen; catalysed by Ferritin, mitochondrial (FTMT); EC 1.16.3.1; in Mitochondrion
14. Coproporphyrinogen III + 2 Hydrogen + Oxygen => 2 Carbon dioxide + 2 Water + Protoporphyrinogen IX; catalysed by Coproporphyrinogen-III oxidase, mitochondrial (CPOX); EC 1.3.3.3; in Mitochondrion
15. 3 Oxygen + Protoporphyrinogen IX => Protoporphyrin IX + 3 Hydrogen peroxide; catalysed by Protoporphyrinogen oxidase (PPOX); EC 1.3.3.4
16. Transport: Protoporphyrin IX [Mitochondrial Matrix] => Protoporphyrin IX [Mitochondrial Inner Membrane]
17. Fe2+ + Protoporphyrin IX => 2 Hydrogen + Heme; catalysed by Ferrochelatase, mitochondrial (FECH); EC 4.99.1.1; in Mitochondrion
18. Transport: Heme [Mitochondrion] => Heme [Cytosol]
19. Transport: Heme [Mitochondrion] => Heme [Cytoplasm]; transporter: Feline leukemia virus subgroup C receptor-related protein 2 (FLVCR2)
20. Farnesyl pyrophosphate + Heme => Heme O; catalysed by Protoheme IX farnesyltransferase, mitochondrial (COX10); EC 2.5.1.-; in Cytosol
21. Heme O => Heme A; catalysed by Cytochrome c oxidase assembly protein COX15 homolog (COX15); in Mitochondrion
22. 3 Oxygen + 3 AH2 + Heme => 3 A + Fe2+ + Biliverdin + Carbon monoxide + 3 Water; catalysed by Heme oxygenase 1 (HMOX1); EC 1.14.99.3; in Cytosol
23. NAD + Biliverdin => NADH + Bilirubin; catalysed by Biliverdin reductase A (BLVRA); EC 1.3.1.24; in Cytosol
24. Bilirubin + Uridine diphosphate glucuronic acid => Uridine 5'-diphosphate + Bilirubin diglucuronide; catalysed by UDP-glucuronosyltransferase 2B11 (UGT2B11); EC 2.4.1.17; in Cytosol
25. Bilirubin diglucuronide + Water => Alcohol + Urobilinogen; catalysed by Beta-glucuronidase (GUSB); EC 3.2.1.31; in Cytosol

## Linked pathways
Glycine and Serine Metabolism (SMP0000004) via Glycine

## References
PMID 16532394, PMID 12060112, PMID 8829650, PMID 24027798, PMID 16314073, PMID 2263504, PMID 3671094, PMID 15489334, PMID 17966070, PMID 1716854, PMID 3463993, PMID 2875434, PMID 3816774, PMID 7916736, PMID 3174619